Pathway: phytoene biosynthesis
Organism: Paracoccus sp. (strain N81106 / MBIC 01143) (Agrobacterium aurantiacum)

Class: Carotenoid biosynthesis

Member: 15-cis-phytoene synthase, gene crtB, UniProt P54975, EC 2.5.1.32
  2 (2E,6E,10E)-geranylgeranyl diphosphate => 15-cis-phytoene + 2 diphosphate [RHEA:34475] PMID:7592436
  2 (2E,6E,10E)-geranylgeranyl diphosphate => (1R,2R,3R)-prephytoene diphosphate + diphosphate [RHEA:22296] PMID:7592436
  (1R,2R,3R)-prephytoene diphosphate => 15-cis-phytoene + diphosphate [RHEA:34479] PMID:7592436
  Cofactors: ATP, Mn(2+), Mg(2+)
  Function: Involved in the biosynthesis of carotenoids for the production of astaxanthin. Catalyzes the condensation of two molecules of geranylgeranyl diphosphate (GGPP) to give prephytoene diphosphate (PPPP) and the subsequent rearrangement of the cyclopropylcarbinyl intermediate to yield 15-cis phytoene.
